CENPC (Homo sapiens): relations recorded in PhosphoSitePlus

CENPC has its phosphorylation controlled by CDK1 [PMID 20068231, 20860994, 21712546, 22617229, 23186163, 23749302 and 3 more].
CENPC has its state changed by CDK1 [PMID 20068231, 20860994, 21712546, 21878504, 21987589, 22617229 and 5 more].